DLAT: innate immunity interactions
Curated in InnateDB. Organism: Homo sapiens.

- ADRB2 interacts with DLAT (physical association). affinity chromatography technology, epithelial cell, embryonic kidney cell line, PMID 23798571